Pla1a (Phospholipase A1 member A, P97535), Rattus norvegicus

Lipid metabolism enzyme curated in SwissLipids (SLP:000000649). Curated reactions: 3.

- H2O + 1-(9Z-octadecenoyl)-sn-glycero-3-phospho-L-serine => H+ + sn-glycero-3-phosphoserine + (9Z)-octadecenoate [RHEA:40500]
- H2O + 1,2-di-(9Z-octadecenoyl)-sn-glycero-3-phospho-L-serine => H+ + (9Z)-octadecenoate + 2-(9Z-octadecenoyl)-sn-glycero-3-phospho-L-serine [RHEA:40492]
- H2O + 1-hexadecanoyl-2-(5Z,8Z,11Z,14Z-eicosatetraenoyl)-sn-glycero-3-phospho-L-serine => 2-(5Z,8Z,11Z,14Z-eicosatetraenoyl)-sn-glycero-3-phospho-L-serine + H+ + hexadecanoate [RHEA:41188]